A lipid-related gene of Macaca mulatta (LIPID MAPS Proteome Database).

Similarity: Belongs to the nuclear hormone receptor family.
Similarity: Contains nuclear receptor DNA-binding domain.
KEGG pathways: Adipocytokine signaling pathway; Non-small cell lung cancer; Pathways in cancer; PPAR signaling pathway; Small cell lung cancer; Thyroid cancer; Thyroid hormone signaling pathway; Transcriptional misregulation in cancer
GO function: 9-cis retinoic acid receptor activity (IEA); sequence-specific DNA binding (IEA); steroid hormone receptor activity (IEA); zinc ion binding (IEA)
GO process: positive regulation of transcription from RNA polymerase II promoter (IEA)
GO component: nucleus (IEA)
Domains: Nuclear hormone receptor, ligand-binding; Nuclear hormone receptor, ligand-binding, core; Nuclear/hormone receptor activator site AF-1; Retinoid X receptor/HNF4; Steroid hormone receptor; Zinc finger, NHR/GATA-type; Zinc finger, nuclear hormone receptor-type

Together, these records describe RXRG, retinoid X receptor, gamma (Macaca mulatta).